Type: synthetic organic

Targets:
Pim-1 proto-oncogene, serine/threonine kinase [PIM1] (inhibitor, inhibition; pIC50 6.7; human; PMID 18077363)
Pim-2 proto-oncogene, serine/threonine kinase [PIM2] (inhibitor, inhibition; pIC50 4.7; human; PMID 18077363)
protein kinase C alpha [PRKCA] (inhibitor, inhibition; pIC50 6.4; human; PMID 15380221)
protein kinase C beta [PRKCB] (inhibitor, inhibition, selective; pIC50 8.2; human; PMID 8709095)
protein kinase C delta [PRKCD] (inhibitor, inhibition; pIC50 6.6; human; PMID 8709095)
protein kinase C gamma [PRKCG] (inhibitor, inhibition; pIC50 6.5; human; PMID 8709095)

Ligand: ruboxistaurin